MNXR204180: reaction in the MetaNetX namespace

Reaction: 3 D-mannopyranuronic acid (MNXM1105766) + 3 (2R,3S,4S,5S)-3,4,5,6-Tetrahydroxyoxane-2-carboxylic acid (MNXM1371697) = Alginic acid, polymer of (LGulA)3 (ManA)3 (MNXM1560557) + 6 H2O (WATER)
Not balanced or not checked.
Compounds:
- D-mannopyranuronic acid (MNXM1105766; chebi:79047), C6H10O7, charge 0, SMILES O=C(O)[C@H]1OC(O)[C@@H](O)[C@@H](O)[C@@H]1O
- (2R,3S,4S,5S)-3,4,5,6-Tetrahydroxyoxane-2-carboxylic acid (MNXM1371697; chebi:182510), C6H10O7, charge 0, SMILES O=C(O)[C@@H]1OC(O)[C@@H](O)[C@@H](O)[C@@H]1O
- Alginic acid, polymer of (LGulA)3 (ManA)3 (MNXM1560557; vmhM:algin), C21H28O5, charge 0, SMILES C[C@]12CCC(=O)C=C1CCC1C2C(O)C[C@@]2(C=O)C1CC[C@@H]2C(=O)CO
- H2O (WATER; mnx:WATER), H2O, charge 0, SMILES [H]O[H]

The same reaction in each source database:
- VMH ALGIN_DEGepp: 6 Water + Alginic acid, polymer of (LGulA)3 (ManA)3 => 6 h + 3 L-Guluronic acid + 3 D-Mannuronic acid
